Organism: Encephalitozoon cuniculi (strain GB-M1) (Microsporidian parasite)

Sub-pathway: CDP-diacylglycerol from sn-glycerol 3-phosphate
Step 3 of 3: Phosphatidate cytidylyltransferase, gene CDS1 (ECU05_1250), UniProt Q95ZE3, EC 2.7.7.41
  a 1,2-diacyl-sn-glycero-3-phosphate + CTP + H(+) = a CDP-1,2-diacyl-sn-glycerol + diphosphate [RHEA:16229]
  Location: Membrane; Multi-pass membrane protein

Pathway: CDP-diacylglycerol biosynthesis (phospholipid metabolism) in Encephalitozoon cuniculi (strain GB-M1) (Microsporidian parasite).
